Paraquat
Canis lupus familiaris, Comparative Toxicogenomics Database, MeSH D010269

Effects on cell and tissue processes:
- 5,7-dihydroxy-6-methoxy-2-phenylchromen-4-one promotes the reaction [Paraquat results in decreased cellular metabolic process], in Madin Darby Canine Kidney Cells, Cell Line (PMID 30790579)
- Paraquat results in decreased cellular metabolic process, in Madin Darby Canine Kidney Cells, Cell Line (PMID 30790579)
- sciadopitysin promotes the reaction [Paraquat results in decreased cellular metabolic process], in Madin Darby Canine Kidney Cells, Cell Line (PMID 30790579)
- sinensetin analog promotes the reaction [Paraquat results in decreased cellular metabolic process], in Madin Darby Canine Kidney Cells, Cell Line (PMID 30790579)
- sinensetin promotes the reaction [Paraquat results in decreased cellular metabolic process], in Madin Darby Canine Kidney Cells, Cell Line (PMID 30790579)
- tangeretin promotes the reaction [Paraquat results in decreased cellular metabolic process], in Madin Darby Canine Kidney Cells, Cell Line (PMID 30790579)
- Verapamil promotes the reaction [Paraquat results in decreased cellular metabolic process], in Madin Darby Canine Kidney Cells, Cell Line (PMID 30790579)
